miRNAs regulating the TGFB1 signaling pathway
The Role and Mechanisms of miRNAs on Ovarian Granulosa Cells: A Literature Review. Siyu Chen, et al. Genes (Basel). 2026 Feb;17(2). PMC12940779, F4

miRNAs regulating the TGF-β1 signaling pathway. This schematic depicts miRNA regulatory nodes within the canonical TGF-β/SMAD cascade. Ligand binding to the TGF-β/BMP receptor complex recruits the SARA adaptor protein, facilitating phosphorylation of SMAD1/5/8 (BMP pathway) and SMAD2/3 (TGF-β pathway). Phosphorylated R-SMADs form heteromeric complexes with SMAD4, translocating to the nucleus to regulate transcription. The inhibitory arm comprises SMAD6, SMAD7, and the E3 ubiquitin ligase Smurf2. Multiple miRNAs interface with this network: miR-130a targets SARA; miR-30d-5p and miR-23a target SMAD2/3; miR-27a, miR-181b, miR-92a, and miR-21 target SMAD7; 543-3p and 33 are shown as pathway-associated miRNAs without explicit target connections. The diagram uses numerical miRNA identifiers, phosphorylation is denoted by “P”, and connection directionality is not specified. Key takeaway: This network demonstrates multi-level miRNA control targeting adaptor proteins, signal-transducing SMADs, and inhibitory SMADs, thereby regulating signal flow through the TGF-β pathway

Candidate Homo sapiens genes, from OCR of the figure and alias matching: SMAD7, SMURF2, SMAD3, SMAD2, SMAD4, SMAD1, SMAD5, SMAD6
Candidate Mus musculus genes, from OCR of the figure and alias matching: Smad7, Smurf2, Smad3, Smad2, Smad4, Smad1, Smad5, Smad6
